Organism: Saccharomyces cerevisiae S288C
Source: YeastPathways SGD 22.5

Reactions in order:
1. a dolichyl phosphate + UDP-N-acetyl-α-D-glucosamine => N-acetyl-α-D-glucosaminyl-diphosphodolichol + UMP (EC 2.7.8.15)
   enzyme: UDP-N-acetylglucosamine—dolichyl-phosphate N-acetylglucosaminephosphotransferase, encoded by ALG7 (YBR243C); activated by Mg2+; inhibited by UMP, a tunicamycin, UDP; Km a dolichyl phosphate 180 µM, UDP-N-acetyl-α-D-glucosamine 15 µM; evidence: experimental, PMID 6215245, 6316322. Note: Tunicamycin is a specific inhibitor of this enzyme in the pathway [PMID 6316322].
2. N-acetyl-α-D-glucosaminyl-diphosphodolichol + UDP-N-acetyl-α-D-glucosamine => N-acetyl-β-D-glucosaminyl-(1→4)-N-acetyl-α-D-glucosaminyl-diphosphodolichol + H+ + UDP (EC 2.4.1.141)
   enzyme: N-acetylglucosaminyldiphosphodolichol N-acetylglucosaminyltransferase, encoded by ALG13 (YGL047W) + ALG14 (YBR070C); activated by Mg2+, Ca2+; inhibited by UDP (competitive); Km N-acetyl-α-D-glucosaminyl-diphosphodolichol 40 µM, UDP-N-acetyl-α-D-glucosamine 10 µM; evidence: experimental, PMID 6215245, 16100110, 15615718, 16100113. Note: The enzyme was partially purified from a solubilized membrane fraction. The pH optimum was between 6.0 and 8.0 [PMID 6215245].
3. citrate [in] + 2-oxoglutarate [out] => citrate [out] + 2-oxoglutarate [in] (location: cytosol to mitochondrial lumen)
   enzyme: citrate/2-oxoglutarate exchange, encoded by YHM2 (YMR241W)
4. reaction without a stored equation
5. reaction without a stored equation
6. reaction without a stored equation
7. reaction without a stored equation
8. reaction without a stored equation
9. reaction without a stored equation
10. reaction without a stored equation
11. reaction without a stored equation
12. reaction without a stored equation
13. reaction without a stored equation
14. reaction without a stored equation

Genes (13): ALG7, ALG13, ALG14, YHM2, ALG3, ALG12, ALG9, ALG11, ALG2, DIE2, ALG8, ALG6, ALG1

The pathway described above is: lipid-linked oligosaccharide biosynthesis

Identifier: GLUCOSE-MANNOSYL-CHITO-DOLICHOL
Synonyms: Glc(3)Man(9)GlcNAc(2)-PP-Dol biosynthesis; dolichol-linked oligosaccharide biosynthesis; dolichol pathway of N-linked glycosylation
Pathway class: Sugar Biosynthesis
Linked pathways: a dolichyl β-D-mannosyl phosphate -> dolichyl phosphate D-mannose biosynthesis
Evidence: experimental
References: PMID 11278778, 10336995, 9878760, 16100113, 15615718, 8472892, 3896128

Summary:
In eukaryotes, N-linked (asparagine-linked) glycosylation is the most common form of protein modification of secretory and membrane proteins, and is involved in a variety of cellular processes, such as protein folding, sorting and stability (reviewed in [PMID 15189166, 8472892, 3896128]). 

The initial steps of N-linked glycosylation, which are also known as the dolichol pathway of N-linked glycosylation, and lipid- and dolichol-linked oligosaccharide biosynthesis, involve the synthesis of a core oligosaccharide (glucosyl)3(mannosyl)9(N-acetylglucosamine)2, abbreviated, Glc3Man9GlcNAc2, on the lipid carrier, dolichol-pyrophosphate (Dol-PP) (reviewed in [PMID 9878760, 8472892, 3896128]). The ordered assembly of the core oligosaccharide is highly conserved throughout eukaryotic evolution. The assembly starts on the cytoplasmic side of the endoplasmic reticulum (ER), where N-acetylglucosamine-1-phosphate (GlcNAc-1-phosphate) is transferred from uridine 5'-diphospho-N-acetylglucosamine (UDP-GlcNAc) to dolichol-phosphate (Dol-P) followed by the addition of one N-acetylglucosamine (GlcNAc) and five mannose residues from UDP-GlcNAc and guanosine 5'-diphosphomannose (GDP-Man), respectively. The resulting lipid-linked precursor (Man5GlcNAc2-PP-Dol) is translocated "flipped" into the lumen of the ER by a flippase, which which is endoded by RFT1 in S. cerevisiae. Once in the lumen, the oligosaccharide is extended by four mannose and three glucose residues derived from dolichyl-phosphate-mannose (Dol-P-Man) and dolichyl-phosphate-glucose (Dol-P-Glc), respectively. The enzyme complex oligosaccharyltransferase (OST) transfers the preassembled oligosaccharide, Glc3Man9GlcNAc2, from the lipid carrier Dol-PP to selected asparagine residues of nascent polypeptides as the polypeptides pass into the lumen of the ER [PMID 11580295][PMID 9405463]. 

Once attached to the protein, the N-linked oligosaccharide is further modified by a series of trimming and elongation reactions beginning in the ER and ending in the late Golgi compartment [PMID 8054711]. In the ER, the oligosaccharide is trimmed of its 3 glucose residues and a specific mannose residue to form Man8GlcNAc2. The glucose residues are removed by glucosidases I and II, and in S. cerevisiae the mannose is removed by the alpha-1,2-mannosidase Mns1p, which is part of the editing mechanism that promotes the exit of correctly folded glycoproteins from the ER [PMID 9732283]. Once the four monosaccharides are removed, the glycoproteins are transported from the ER to the Golgi, where the yeast and mammalian pathways diverge [PMID 3304149].

The lipid-linked oligosaccharide biosynthetic pathway is of particular interest in humans, because defects in the glycosyltransferases involved lead to congenital disorders of glycosylation [PMID 11306275, 17024709].
